Possible Homo sapiens genes, matched automatically to the figure's text: ACSL3, ACSL4, ACSM3, ACY1, CPT2
Possible Mus musculus genes, matched automatically to the figure's text: Acsl3, Acsl4, Acsm3, Acy1, Cpt2

Caption: Triglyceride breakdown and fatty acid oxidation in oocyte and cumulus cells. Triglyceride breakdown: In the presence of hormones or fatty acids, phosphorylated PLIN loses the protection on triglycerides and the binding capacity on CGI-58, thus activating HSL and ATGL and promoting lipolysis. Fatty acid oxidation: In the presence of LH or hCG, 11β-HSD1 in the cumulus cells of preovulatory follicles catalyzes corticosterone into active cortisol. Activated PDE promotes the decomposition of cAMP, thereby promoting cumulus expansion. PRKA is activated by the AMP phosphorylate and inactive ACAC, which then downregulate the conversion of acetyl CoA to malonyl CoA and promote β-oxidation. cAMP and AMP can also be transported into oocytes via gap-junction, thus promoting meiotic maturation together with the ATP from cumulus cells and β-oxidation in oocytes. The pathway in the dotted line box showed the process of β-oxidation.
Paper: Lipid Metabolic Process Involved in Oocyte Maturation During Folliculogenesis. Tao Liu, et al. Front Cell Dev Biol. 2022;10:806890. PMC9009531, F1
Pathway figure: Lipid Metabolic Process Involved in Oocyte Maturation During Folliculogenesis
